Organism: Homo sapiens
Source: Almen2009, functional category of intercellular communication
Parent category: receptor

Members (7):
- KIR2DL1, KIR2DL5B, KIR2DS1, KIR2DS3, KIR2DS4, KIR2DS5, KIR3DL3

Category: killer cell ig like